Pathway figure: Top-scoring networks derived from the 325 genes differentially expressed in ageing
Paper: Transcriptome analysis of ageing in uninjured human Achilles tendon. Mandy Jayne Peffers, et al. Arthritis Res Ther. 2015;17(1):33. PMC4355574, F3

Caption: Top-scoring networks derived from the 325 genes differentially expressed in ageing. (A) Ingenuity pathway analysis (IPA) identified from cellular function and maintenance as the principal associated network functions with scores of 43. (B) The second top-scoring network was a cellular growth and proliferation, with scores of 32. (C) IPA identified cell cycle and skeletal and muscular system development function with a score of 32. (D) The fourth top-scoring network was cellular development, with a score of 28. Figures are graphical representations between molecules identified in our data in their respective networks. Green nodes indicate upregulated gene expression in older tendon; red nodes indicate downregulated gene expression in older tendon. Intensity of colour is related to higher fold change. The key to the main features in the networks is shown.
